5-hydroxytryptamine transporter inhibition leading to increased reproductive success and population increase
Adverse outcome pathway 204, AOP-Wiki. Short name: 5-HTT inhibition leading to population increase

Abstract:
Anti-depressants such as fluoxetine inhibit the reuptake of 5-HT by blocking the 5-HTT, causing an increase in serotonin levels at neural junctions. Movement-related endpoints in molluscs may be highly sensitive to 5-HTT inhibition, empirical evidence also supports a putative AO for reproductive health because serotonin is reported to control oocyte maturation, spawning and glochidia release (Ram 1993, Bringolf 2010, Meechonkit 2010,Lazarra 2012). Exposure of native freshwater mussels to fluoxetine induced premature release of glochidia resulting in non-viable larvae (Bringolf 2010), however most reports indicate increased serotinergic signaling results in the release of either viable gametes or glochidia. Release is, in part, dependent on the water pumping rate and coordination with cilia, at least in some bivalves.

Events in order:
1. Molecular initiating event: Inhibition, 5-hydroxytryptamine transporter (5-HTT; SERT) [molecular level]
2. Key event: Increased, serotonin (5-HT) [cellular level]
3. Key event: Increased, valve movement [tissue level]
4. Key event: Increase, cilia movement [tissue level]
5. Key event: increased mantel display [organ level]
6. Key event: Induced parturition [individual level]
7. Adverse outcome: Increased, Reproductive Success [individual level]
8. Adverse outcome: Increased, Population [population level]

Causal links:
- Inhibition, 5-hydroxytryptamine transporter (5-HTT; SERT) -> Increased, serotonin (5-HT) (adjacent)
- Increased, serotonin (5-HT) -> Increased, valve movement (adjacent)
- Increased, serotonin (5-HT) -> increased mantel display (adjacent)
- Increased, serotonin (5-HT) -> Increase, cilia movement (adjacent)
- increased mantel display -> Induced parturition (adjacent)
- Increased, valve movement -> Induced parturition (adjacent)
- Increase, cilia movement -> Induced parturition (adjacent)
- Induced parturition -> Increased, Reproductive Success (adjacent)
- Increased, Reproductive Success -> Increased, Population (adjacent)
- Inhibition, 5-hydroxytryptamine transporter (5-HTT; SERT) -> Increased, valve movement (non-adjacent)
- Inhibition, 5-hydroxytryptamine transporter (5-HTT; SERT) -> Increase, cilia movement (non-adjacent)
- Inhibition, 5-hydroxytryptamine transporter (5-HTT; SERT) -> increased mantel display (non-adjacent)